Pathway: CDP-diacylglycerol biosynthesis
Organism: Yersinia pestis

Class: Phospholipid metabolism

Sub-pathway: CDP-diacylglycerol from sn-glycerol 3-phosphate
Step 1 of 3: Glycerol-3-phosphate acyltransferase, gene plsB (YPO0312), UniProt Q8ZJ18, EC 2.3.1.15
  sn-glycerol 3-phosphate + an acyl-CoA = a 1-acyl-sn-glycero-3-phosphate + CoA [RHEA:15325]
  Location: Cell inner membrane; Peripheral membrane protein; Cytoplasmic side
  Evidence for the pathway: by sequence model
